Reaction: Undecaprenyl-diphospho N-acetylglucosamine-N-acetylmannosaminuronate-N-acetamido-4,6-dideoxy-D-galactose (MNXM1104103) = Enterobacterial common antigen polysaccharide (Ecoli) (MNXM11492) + undecaprenyl diphosphate (MNXM1364680)
Not balanced or not checked.
Compounds:
- Undecaprenyl-diphospho N-acetylglucosamine-N-acetylmannosaminuronate-N-acetamido-4,6-dideoxy-D-galactose (MNXM1104103; biggM:unagamuf), C79H126N3O22P2, charge -3, SMILES CC(=O)NC1C(C)OC(OC2C(C(=O)[O-])OC(OC3C(CO)OC(OP(=O)([O-])OP(=O)([O-])OCC=C(C)CCC=C(C)CCC=C(C)CCC=C(C)CCC=C(C)CCC=C(C)CCC=C(C)CCC=C(C)CCC=C(C)CCC=C(C)CCC=C(C)C)C(NC(C)=O)C3O)C(NC(C)=O)C2O)C(O)C1O
- Enterobacterial common antigen polysaccharide (Ecoli) (MNXM11492; biggM:eca_EC)
- undecaprenyl diphosphate (MNXM1364680; chebi:53042), C55H92O7P2, charge 0, SMILES CC(C)=CCCC(C)=CCCC(C)=CCCC(C)=CCCC(C)=CCCC(C)=CCCC(C)=CCCC(C)=CCCC(C)=CCCC(C)=CCCC(C)=CCOP(=O)(O)OP(=O)(O)O

The same reaction in each source database:
- BiGG: H+ + Undecaprenyl diphosphate + Enterobacterial common antigen polysaccharide (Ecoli) = Undecaprenyl-diphospho N-acetylglucosamine-N-acetylmannosaminuronate-N-acetamido-4,6-dideoxy-D-galactose

Names: ECA polymerization (Ecoli)

Source identifiers: BiGG ECAP_EC
MetaNetX MNXR97877
